Regulon: Sauraur_010100011907 regulon
Species: Staphylococcus aureus subsp. aureus USA300_TCH1516
Database: Abasy Atlas

Targets (23):
- Sauraur_010100005796, possible competence protein comEA
- USA300HOU_1537, glycine dehydrogenase subunit 1
- aroK (USA300HOU_1539), shikimate kinase
- gcvPB (USA300HOU_1536), glycine dehydrogenase subunit 2
- Sauraur_010100006266, competence protein ComGD
- Sauraur_010100006241, aminomethyltransferase
- Sauraur_010100006246, shikimate kinase
- Sauraur_010100006261, hypothetical protein
- USA300HOU_1588, DNA polymerase III subunit delta
- Sauraur_010100005816, possible DNA-directed DNA polymerase III delta subunit
- USA300HOU_1546, competence protein ComGA
- USA300HOU_1545, competence protein ComGB
- USA300HOU_1544, competence protein ComGC
- USA300HOU_1543, hypothetical protein
- USA300HOU_1542, hypothetical protein
- USA300HOU_1541, hypothetical protein
- gcvT (USA300HOU_1538), glycine cleavage system aminomethyltransferase T
- USA300HOU_1590, competence protein ComEB
- USA300HOU_1591, competence protein comEA
- Sauraur_010100006276, competence protein ComGB
- Sauraur_010100006271, competence protein ComGC
- Sauraur_010100006236, glycine dehydrogenase (decarboxylating) subunit 1
- USA300HOU_1589, competence protein ComEC
